# Fur regulon

Organism: Sphingobium japonicum UT26S
Source: RegPrecise 3
Regulator type: Transcription factor
Regulation mode: repressor (activator)
Size: 45 genes in 13 operons
Method: comparative genomics reconstruction; positions are relative to the first gene's start codon

Regulated operons:
- tonB-piuC. Site: GATGCGATTGAGTAGCATT at -72 (score 4.7). Genes: tonB (SJA_C1-10330): Ferric siderophore transport system, periplasmic binding protein TonB; piuC (SJA_C1-10340): Iron-uptake factor PiuC.
- SJA_C1-21400. Site: CTTGCGATTGACTCGCAAT at -63 (score 5.1). Genes: SJA_C1-21400: Hypothetical protein.
- hemA. Site: GCTGCGAGCGGTTATCACT at -63 (score 4.4). Genes: hemA (SJA_C1-17200): 5-aminolevulinate synthase (EC 2.3.1.37).
- omp6-SJA_C1-03780-COG3182. Site: ATTGCGAGTTATTCGCGTT at -124 (score 5.1). Genes: omp6 (SJA_C1-03790): TonB-dependent siderophore receptor; SJA_C1-03780: Hypothetical protein; COG3182 (SJA_C1-03770): PepSY-associated TM helix domain protein.
- nuoA-nuoB-nuoC-nuoD-SJA_C1-13250-nuoE-nuoF-SJA_C1-13280-nuoG-nuoH-nuoI-nuoJ-nuoK-nuoL-nuoM-nuoN. Site: GTTGCGAATCATTCTCATG at -91 (score 5.1). Genes: nuoA (SJA_C1-13210): NADH ubiquinone oxidoreductase chain A (EC 1.6.5.3); nuoB (SJA_C1-13220): NADH-ubiquinone oxidoreductase chain B (EC 1.6.5.3); nuoC (SJA_C1-13230): NADH-ubiquinone oxidoreductase chain C (EC 1.6.5.3); nuoD (SJA_C1-13240): NADH-ubiquinone oxidoreductase chain D (EC 1.6.5.3); SJA_C1-13250: Hypothetical protein; nuoE (SJA_C1-13260): NADH-ubiquinone oxidoreductase chain E (EC 1.6.5.3); nuoF (SJA_C1-13270): NADH-ubiquinone oxidoreductase chain F (EC 1.6.5.3); SJA_C1-13280: hypothetical protein; nuoG (SJA_C1-13290): NADH-ubiquinone oxidoreductase chain G (EC 1.6.5.3); nuoH (SJA_C1-13300): NADH-ubiquinone oxidoreductase chain H (EC 1.6.5.3); nuoI (SJA_C1-13310): NADH-ubiquinone oxidoreductase chain I (EC 1.6.5.3); nuoJ (SJA_C1-13320): NADH-ubiquinone oxidoreductase chain J (EC 1.6.5.3); nuoK (SJA_C1-13330): NADH-ubiquinone oxidoreductase chain K (EC 1.6.5.3); nuoL (SJA_C1-13340): NADH-ubiquinone oxidoreductase chain L (EC 1.6.5.3); nuoM (SJA_C1-13350): NADH-ubiquinone oxidoreductase chain M (EC 1.6.5.3); nuoN (SJA_C1-13360): NADH-ubiquinone oxidoreductase chain N (EC 1.6.5.3).
- SJA_C1-04740. Site: GTTGAGAACGATTCGCAAC at -147 (score 5.6). Genes: SJA_C1-04740: Hypothetical protein.
- iscR-sufB-SJA_C1-33980-SJA_C1-33970-sufC-sufD-sufS-SJA_C1-33930-sufA-SJA_C1-33910. Site: TTTGAGAATGGTTCGCAAG at -29 (score 5.1). Genes: iscR (SJA_C1-34000): Iron-sulfur cluster regulator IscR; sufB (SJA_C1-33990): Iron-sulfur cluster assembly protein SufB; SJA_C1-33980: DNA methylase, putative; SJA_C1-33970: Hypothetical protein; sufC (SJA_C1-33960): Iron-sulfur cluster assembly ATPase protein SufC; sufD (SJA_C1-33950): Iron-sulfur cluster assembly protein SufD; sufS (SJA_C1-33940): Cysteine desulfurase (EC 2.8.1.7), SufS subfamily; SJA_C1-33930: PaaD-like protein (DUF59) involved in Fe-S cluster assembly; sufA (SJA_C1-33920): Iron binding protein SufA for iron-sulfur cluster assembly; SJA_C1-33910: Nucleoside-diphosphate-sugar epimerases.
- bfd-bfr. Sites: AACGCAAAAGATTCGCAAC at -82 (score 4.4); ATTGCGACCTATTATCATC at -48 (score 4.7). Genes: bfd (SJA_C1-23930): Bacterioferritin-associated ferredoxin; bfr (SJA_C1-23940): Bacterioferritin.
- omp4. Sites: AATAATAATTAGTCGCAAT at -86 (score 4.5); TCTGCGAACAAGTCGCAAT at -58 (score 5.2). Genes: omp4 (SJA_C1-10320): TonB-dependent siderophore receptor.
- feoA-feoB. Site: ATTGATAGTCACTCGCAGA at -24 (score 4.5). Genes: feoA (SJA_C1-02970): Ferrous iron transport protein A; feoB (SJA_C1-02980): Ferrous iron transport protein B.
- mdh. Site: ACTGCGAATGAATTGCAAA at -117 (score 5.1). Genes: mdh (SJA_C1-24340): Malate dehydrogenase (EC 1.1.1.37).
- fpr. Site: ATTGCGAAGCCCACGCAAC at -52 (score 4.1). Genes: fpr (SJA_C1-10850): Ferredoxin-NADP reductase.
- PF03929-COG3656-SJA_C1-09150-apbE. Site: ATTGCGAGTCGTTCGCGTT at -61 (score 5.1). Genes: PF03929 (SJA_C1-09170): PepSY-associated TM helix domain protein; COG3656 (SJA_C1-09160): Periplasmic-like protein; SJA_C1-09150: Putative exported protein; apbE (SJA_C1-09140): ApbE family lipoprotein.

Biological process: Iron homeostasis
Effector: Iron ion, (Fe2+)
Regulator family: FUR
Regulator locus tag: SJA_C1-20540
Regulog: Fur - Sphingomonadales
